CEACAM4
Organism: Homo sapiens
Identifier: O75871
Protein name: Cell adhesion molecule CEACAM4

Regulation collected from pathway and interaction resources:
1. FLT4 (Vascular endothelial growth factor receptor 3) acts on CEACAM4 [Cellinker, Wojtowicz2020; PMID 32822567]

Intercellular roles and location: adhesion, cell adhesion, cell surface, plasma membrane, plasma membrane transmembrane, transmembrane, transmembrane predicted